Potential therapeutic targets in metabolic interactions are suggested
Metabolic interplay between glycolysis and mitochondrial oxidation: The reverse Warburg effect and its therapeutic implication. Minjong Lee, et al. World J Biol Chem. 2015 Aug 26;6(3):148-161. PMC4549759, F4

Potential therapeutic targets in metabolic interactions are suggested. A combination therapy might be promising; two targets that block the glycolysis and mitochondrial oxidative phosphorylation or block the glycolysis pathway and amplify ROS levels. Combination treatments targeting both the glycolysis and mitochondrial oxidation, or antioxidant systems can efficiently suppress energy production, or induce ROS-mediated apoptosis. ROS: Reactive oxygen species; MCT: Monocarboxylate transporters.
